MNXR149292: quinine 3-monooxygenase

Reaction: quinine (MNXM2862) + a reduced flavin (MNXM728238) + O2 (MNXM735438) = an oxidized flavin (MNXM729100) + 3-hydroxyquinine (MNXM735184) + H2O (WATER)
Not balanced or not checked.
Compounds:
- quinine (MNXM2862; chebi:137041), C20H25N2O2, charge 1, SMILES C=C[C@H]1C[N@@H+]2CC[C@H]1C[C@H]2[C@H](O)C1=CC=NC2=C1C=C(OC)C=C2
- a reduced flavin (MNXM728238; chebi:62787), C12H11N4O2*, charge 0, SMILES [*]N1C2=CC(C)=C(C)C=C2NC2=C1NC(=O)NC2=O
- O2 (MNXM735438; chebi:15379), O2, charge 0, SMILES O=O
- an oxidized flavin (MNXM729100; chebi:60531), C12H8N4O2*, charge -1, SMILES [*]N1C2=CC(C)=C(C)C=C2N=C2C(=O)[N-]C(=O)N=C21
- 3-hydroxyquinine (MNXM735184; chebi:58234), C20H25N2O3, charge 1, SMILES C=C[C@@]1(O)C[N@@H+]2CC[C@H]1C[C@H]2[C@H](O)C1=CC=NC2=C1C=C(OC)C=C2
- H2O (WATER; mnx:WATER), H2O, charge 0, SMILES [H]O[H]
EC numbers: 1.14.14.55 (quinine 3-monooxygenase)

The same reaction in each source database:
- MetaCyc 1.14.13.67-RXN: quinine + dioxygen + a reduced [NADPH-hemoprotein reductase] => 3-hydroxyquinine + H2O + an oxidized [NADPH-hemoprotein reductase]
